# 2-(2-Aminoethyl)indole
KEGG compound C02548

[Properties]
  Formula: C10H12N2
  Exact mass: 160.1000
  Mol weight: 160.22

[Cross-references]
  CAS: 496-42-4
  PubChem: 5552
  ChEBI: 28437
  NIKKAJI: J79.634D
